Pazopanib hydrochloride (JAN/USAN)
KEGG drug D05380
Also called: Votrient (TN)

Properties
Formula: C21H23N7O2S. HCl
Exact mass: 473.1401
Mol weight: 473.98

Efficacy
Antineoplastic, Receptor tyrosine kinase inhibitor

Diseases
Renal cell carcinoma
Soft tissue sarcoma

Targets
PDGFR
VEGFR1 (FLT1)
VEGFR2 (KDR)
VEGFR3 (FLT4)
KIT (CD117)

Pathways of the targets
MAPK signaling pathway (hsa04010)
Pathways in cancer (hsa05200)

Class
Antineoplastic
DG01918  Tyrosine kinase inhibitor
DG01917  Receptor tyrosine kinase inhibitor

Classification
Anatomical Therapeutic Chemical (ATC) classification > L ANTINEOPLASTIC AND IMMUNOMODULATING AGENTS > L01 ANTINEOPLASTIC AGENTS > L01E PROTEIN KINASE INHIBITORS > L01EX Other protein kinase inhibitors > L01EX03 Pazopanib
USP drug classification > Antineoplastics > Molecular Target Inhibitors > Multitargeted Kinase Inhibitors > Pazopanib
Therapeutic category of drugs in Japan > 4  Agents affecting cellular function > 42  Antineoplastics > 429  Miscellaneous > 4291  Other Antitumors
Drug groups > Antineoplastic > DG01918  Tyrosine kinase inhibitor > DG01917  Receptor tyrosine kinase inhibitor
Target-based classification of drugs > Protein kinases > Receptor tyrosine kinases (RTK) > PDGFR family > PDGFR
Target-based classification of drugs > Protein kinases > Receptor tyrosine kinases (RTK) > PDGFR family > KIT (CD117)
Target-based classification of drugs > Protein kinases > Receptor tyrosine kinases (RTK) > VEGFR family > VEGFR1 (FLT1)
Target-based classification of drugs > Protein kinases > Receptor tyrosine kinases (RTK) > VEGFR family > VEGFR2 (KDR)
Target-based classification of drugs > Protein kinases > Receptor tyrosine kinases (RTK) > VEGFR family > VEGFR3 (FLT4)
New drug approvals in the USA [br08319.html] > New molecular entities and new therapeutic biological products
New drug approvals in Europe [br08329.html] > European public assessment reports (EPAR) authorised medicine
New drug approvals in Japan [br08318.html] > Drugs with new active ingredients
New drug approvals in the USA, Europe and Japan [br08328.html] > Approval dates by FDA, EMA and PMDA
Pharmacogenomic biomarkers [br08341.html] > Polymorphisms and mutations affecting drug response

Comment
Therapeutic category: 4291
ATC code: L01EX03
Product: D05380<JP/US>

Cross-references
CAS: 635702-64-6
PubChem: 47207056
LigandBox: D05380
